Curated chemical-gene interactions, Comparative Toxicogenomics Database
Organism: Mesocricetus auratus

Effects on cell and tissue processes:
- the compound results in decreased viral genome replication, in Kidney, Fibroblasts, Cell Line (PMID 30918074)

Compound: Emetine (MeSH D004640)
